A lipid-related gene of Drosophila melanogaster (LIPID MAPS Proteome Database).

GO function: transferase activity, transferring hexosyl groups (IEA)
GO component: endoplasmic reticulum membrane (IEA)
Domains: Glycosyl transferase, ALG6/ALG8

Name of this entry: gny, garnysstan (Drosophila melanogaster).